Pentose phosphate pathway in Williopsis jadinii (Torula yeast) (Cyberlindnera jadinii)

Class: Carbohydrate degradation

Sub-pathway: D-glyceraldehyde 3-phosphate and beta-D-fructose 6-phosphate from D-ribose 5-phosphate and D-xylulose 5-phosphate (non-oxidative stage)
Step 2 of 3: Transaldolase-1, UniProt P17440, EC 2.2.1.2
  D-sedoheptulose 7-phosphate + D-glyceraldehyde 3-phosphate = D-erythrose 4-phosphate + beta-D-fructose 6-phosphate [RHEA:17053]
  Function: Transaldolase involved in the non-oxidative phase in the pentose phosphate pathway. Catalyzes the reversible conversion of sedoheptulose-7-phosphate and D-glyceraldehyde 3-phosphate into erythrose-4-phosphate and beta-D-fructose 6-phosphate. Transaldolase is important for the balance of metabolites in the pentose-phosphate pathway.
Step 2 of 3: Transaldolase-3, UniProt P17441, EC 2.2.1.2
  D-sedoheptulose 7-phosphate + D-glyceraldehyde 3-phosphate = D-erythrose 4-phosphate + beta-D-fructose 6-phosphate [RHEA:17053]
  Function: Transaldolase involved in the non-oxidative phase in the pentose phosphate pathway. Catalyzes the reversible conversion of sedoheptulose-7-phosphate and D-glyceraldehyde 3-phosphate into erythrose-4-phosphate and beta-D-fructose 6-phosphate. Transaldolase is important for the balance of metabolites in the pentose-phosphate pathway.

Sub-pathway: D-ribulose 5-phosphate from D-glucose 6-phosphate (oxidative stage)
Step 1 of 3: Glucose-6-phosphate 1-dehydrogenase, UniProt P11410, EC 1.1.1.49
  D-glucose 6-phosphate + NADP(+) = 6-phospho-D-glucono-1,5-lactone + NADPH + H(+) [RHEA:15841]
  Evidence for the pathway: by similarity
